narbomycin, pikromycin and novapikromycin biosynthesis (MetaCyc pathway; reactions matched in BKMS-react)

- pikromycin synthase (EC 1.14.15.33): narbomycin + 2 reduced ferredoxin [iron-sulfur] cluster + 2 H+ + O2 = pikromycin + 2 oxidized ferredoxin [iron-sulfur] cluster + H2O
   note: CYP107L1; natural substrates, generic, protein
   ids: KEGG R06464; MetaCyc RXN-15099; BRENDA BR50917
- pikromycin synthase (EC 1.14.15.33): narbomycin + 2 reduced ferredoxin [iron-sulfur] cluster + 2 H+ + O2 = neopikromycin + 2 oxidized ferredoxin [iron-sulfur] cluster + H2O
   note: natural substrates, generic, protein
   ids: MetaCyc RXN-15107; BRENDA BR50918
- pikromycin synthase (EC 1.14.15.33): pikromycin + dioxygen + reduced ferredoxin [iron-sulfur] cluster + H+ = novapikromycin + oxidized ferredoxin [iron-sulfur] cluster + H2O
   note: natural substrates, generic, protein
   ids: MetaCyc RXN-15106
- pikromycin synthase (EC 1.14.15.33): neopikromycin + dioxygen + reduced ferredoxin [iron-sulfur] cluster + H+ = novapikromycin + oxidized ferredoxin [iron-sulfur] cluster + H2O
   note: natural substrates, generic, protein
   ids: MetaCyc RXN-15110
- narbonolide synthase (EC 2.3.1.240): malonyl-CoA + 6 (2S)-methylmalonyl-CoA + 5 NADPH + 5 H+ = narbonolide + 7 CoA + 7 CO2 + 5 NADP+ + 2 H2O
   note: type I polyketide synthase, PikA1-4; natural substrates
   ids: KEGG R06459; MetaCyc RXN-15105; BRENDA BR51190
- 10-deoxymethynolide desosaminyltransferase (EC 2.4.1.277): TDP-3-dimethylamino-4,6-dideoxy-alpha-D-glucopyranose + narbonolide = dTDP + narbomycin
   note: glycosyl transferase,DesVII; natural substrates
   ids: KEGG R06461; MetaCyc RXN-15102; BRENDA BS415775
Gene names in square brackets are Swiss-Prot proteins with that EC number.